Pathway: GMP biosynthesis
Organism: Carboxydothermus hydrogenoformans (strain ATCC BAA-161 / DSM 6008 / Z-2901)

Class: Purine metabolism

Sub-pathway: GMP from XMP (L-Gln route)
Step 1 of 1: GMP synthase [glutamine-hydrolyzing], gene guaA (CHY_1068), UniProt Q3AD70, EC 6.3.5.2
  XMP + L-glutamine + ATP + H2O = GMP + L-glutamate + AMP + diphosphate + 2 H(+) [RHEA:11680]
  Function: Catalyzes the synthesis of GMP from XMP.
  Evidence for the pathway: by sequence model
